FNIP1: pathway-derived functional interactions
Reactome functional interaction network. Organism: Homo sapiens.

FNIP1 acts on [activation] ATP6V0B, ATP6V0C, ATP6V0D1, ATP6V0D2, ATP6V0E1, ATP6V0E2, ATP6V1A, ATP6V1B1, ATP6V1B2, ATP6V1C1, ATP6V1C2, ATP6V1D, ATP6V1E1, ATP6V1E2, ATP6V1F, ATP6V1G1, ATP6V1G2, ATP6V1G3, ATP6V1H, LAMTOR1, LAMTOR2, LAMTOR3, LAMTOR4, LAMTOR5, RRAGA, RRAGB, RRAGC, RRAGD, TCIRG1.
FNIP1 is acted on by [expression control] MAX, TCF7L2.
FNIP1 is functionally linked, without direction, to [same complex] FLCN.